Srcin1 (MGI:MGI:1933179)
GO-CAM causal activity model. Organism: Mus musculus.

Annotated activities:
- Srcin1 acts causally upstream of or within negative regulation of cell adhesion [PMID 14657239]
- Srcin1 has protein binding [PMID 14657239]
Other statements:
- Srcin1 (located in actin cytoskeleton) [PMID 14657239]
- Srcin1 (located in not focal adhesion) [PMID 14657239]
- Srcin1 (located in postsynaptic density) [PMID 17114649]